Reaction: heptanoate (MNXM7416) [side 1] = heptanoate (MNXM7416) [side 2]
Mass and charge balanced. Transport between compartments.
Compounds:
- heptanoate (MNXM7416; chebi:32362), C7H13O2, charge -1, SMILES CCCCCCC(=O)[O-]

The same reaction in each source database:
- BiGG: Heptylic Acid [model boundary] = Heptylic Acid [extracellular]
- BiGG: Heptylic Acid [cytosol] = Heptylic Acid [extracellular]
- ModelSEED: HPA [outside] = HPA [inside]
- VMH: Heptanoic acid [extracellular] => Heptanoic acid [cytosol]

Names: EX M02108; HMR 0170; TRANS-RXNAVI-26408.ce.brachyexp.CPD-7619_CPD-7619

Source identifiers: BiGG EX_M02108_e, BiGG HMR_0170, ModelSEED rxn29359, VMH HMR_0170
MetaNetX MNXR178699
